#  glycyl-tRNA synthetase

Organism: Pseudomonas aeruginosa UCBPP-PA14

## Reactions catalysed
Glycine + Adenosine triphosphate + Hydrogen Ion + tRNA(gly) => Adenosine monophosphate + Pyrophosphate + Glycyl-tRNA(Gly)

## Subunits
Glycine--tRNA ligase beta subunit (glyS, UniProt Q02V73), 2 copies, EC 6.1.1.14
Glycine--tRNA ligase alpha subunit (glyQ, UniProt A6UX70), 2 copies, EC 6.1.1.14